Curated chemical-gene interactions, Comparative Toxicogenomics Database
Organism: Oryctolagus cuniculus

The compound affects the expression of mRNA alternative form:
- HLTF (PMID 18631131)

Compound: Estrogens (MeSH D004967)
